# Vardenafil
KEGG drug group DG00487

## Class
  Cardiovascular agent
  DG01509  Phosphodiesterase V inhibitor
  Metabolizing enzyme substrate
  DG01633  CYP3A/CYP3A4 substrate
  DG02913  CYP3A4 substrate

## Members
  D08668  Vardenafil (USAN/INN)
  D02731  Vardenafil dihydrochoride (USAN)
  D03260  Vardenafil hydrochloride hydrate (JAN)  <JP/US>
  D09989  Vardenafil hydrochloride (USP)

## Comment
  ATC code: G04BE09
